Ortholog: two-component system, OmpR family, heme response regulator HssR
KEGG ortholog K29155
Symbol: hssR

Pathways
  Two-component system (map02020)
